MNXR160138: O antigen flippase groups O:9, O9,46, O9,46,27 (D1-4)

Reaction: Undecaprenyl-diphosphate-galactose-(alpha 1->3)-rhamnose-(alpha 1->4)-mannose-(alpha1->3)-tyvelose [side 1] = Undecaprenyl-diphosphate-galactose-(alpha 1->3)-rhamnose-(alpha 1->4)-mannose-(alpha1->3)-tyvelose [side 2]
Mass and charge balanced. Transport between compartments.
Compounds:
- Undecaprenyl-diphosphate-galactose-(alpha 1->3)-rhamnose-(alpha 1->4)-mannose-(alpha1->3)-tyvelose (MNXM1094353; biggM:udcdpgal_a1_3_rmn_a1_4_man_a1_3_tyv)

The same reaction in each source database:
- BiGG OADF (O antigen flippase groups O:9, O9,46, O9,46,27 (D1-4)): Undecaprenyl-diphosphate-galactose-(alpha 1->3)-rhamnose-(alpha 1->4)-mannose-(alpha1->3)-tyvelose [periplasm] = Undecaprenyl-diphosphate-galactose-(alpha 1->3)-rhamnose-(alpha 1->4)-mannose-(alpha1->3)-tyvelose [cytosol]
